MNXR188004: reaction in the MetaNetX namespace

Reaction: Malto-Oligosaccharides = H2O
Not balanced or not checked.
Compounds:
- Malto-Oligosaccharides (MNXM1101060; seedM:cpd36655)
- H2O (WATER; mnx:WATER), H2O, charge 0, SMILES [H]O[H]

The same reaction in each source database:
- ModelSEED rxn48441: H2O = Malto-Oligosaccharides
